Reaction: PMF [side 1] + Tryptophanyl-Glutamyl-Tyrosine [side 1] = PMF [side 2] + Tryptophanyl-Glutamyl-Tyrosine [side 2]
Mass and charge balanced. Transport between compartments.
Compounds:
- PMF (MNXM01; mnx:PMF), H, charge 1, SMILES [H+]
- Tryptophanyl-Glutamyl-Tyrosine (MNXM744932; biggM:trpglutyr), C25H27N4O7, charge -1, SMILES N[C@H](CC1=CNC2=C1C=CC=C2)C(=O)N[C@@H](CCC(=O)[O-])C(=O)N[C@H](CC1=CC=C(O)C=C1)C(=O)O

The same reaction in each source database:
- BiGG: H+ [cytosol] + Tryptophanyl-Glutamyl-Tyrosine [cytosol] = H+ [extracellular] + Tryptophanyl-Glutamyl-Tyrosine [extracellular]

Names: Transport of TrpGlutyr, Extracellular

Source identifiers: BiGG TRPGLUTYRt
MetaNetX MNXR163060
